# 7tm type b polypeptide 7tm b
Organism: Homo sapiens
Source: HPMR, functional category of intercellular communication
Parent category: receptor

Members (20):
- ADCYAP1R1, ADGRA1, ADGRD1, ADGRD2, ADGRG3, ADGRG7, CALCRL, CRHR1, CRHR2, GCGR, GHRHR, GIPR, GLP1R, GLP2R, GPR143, PTH1R, PTH2R, SCTR, VIPR1, VIPR2